Dexamethasone (part 23 of 41)
Homo sapiens, Comparative Toxicogenomics Database, MeSH D003907

- [INS protein co-treated with Dexamethasone co-treated with 1-Methyl-3-isobutylxanthine co-treated with Indomethacin co-treated with bisphenol A] results in increased expression of VAMP4 mRNA (PMID 28628672)
- [INS protein co-treated with Dexamethasone co-treated with 1-Methyl-3-isobutylxanthine co-treated with Indomethacin co-treated with bisphenol A] results in increased expression of VCAM1 mRNA (PMID 28628672)
- [INS protein co-treated with Dexamethasone co-treated with 1-Methyl-3-isobutylxanthine co-treated with Indomethacin co-treated with bisphenol A] results in increased expression of VEGFC mRNA (PMID 28628672)
- [INS protein co-treated with Dexamethasone co-treated with 1-Methyl-3-isobutylxanthine co-treated with Indomethacin co-treated with bisphenol A] results in increased expression of VIT mRNA (PMID 28628672)
- [INS protein co-treated with Dexamethasone co-treated with 1-Methyl-3-isobutylxanthine co-treated with Indomethacin co-treated with bisphenol A] results in increased expression of VKORC1 mRNA (PMID 28628672)
- [INS protein co-treated with Dexamethasone co-treated with 1-Methyl-3-isobutylxanthine co-treated with Indomethacin co-treated with bisphenol A] results in increased expression of VPS4B mRNA (PMID 28628672)
- [INS protein co-treated with Dexamethasone co-treated with 1-Methyl-3-isobutylxanthine co-treated with Indomethacin co-treated with bisphenol A] results in increased expression of VSIR mRNA (PMID 28628672)
- [INS protein co-treated with Dexamethasone co-treated with 1-Methyl-3-isobutylxanthine co-treated with Indomethacin co-treated with bisphenol A] results in increased expression of VTN mRNA (PMID 28628672)
- [INS protein co-treated with Dexamethasone co-treated with 1-Methyl-3-isobutylxanthine co-treated with Indomethacin co-treated with bisphenol A] results in increased expression of WASF3 mRNA (PMID 28628672)
- [INS protein co-treated with Dexamethasone co-treated with 1-Methyl-3-isobutylxanthine co-treated with Indomethacin co-treated with bisphenol A] results in increased expression of WBP1 mRNA (PMID 28628672)
- [INS protein co-treated with Dexamethasone co-treated with 1-Methyl-3-isobutylxanthine co-treated with Indomethacin co-treated with bisphenol A] results in increased expression of WDCP mRNA (PMID 28628672)
- [INS protein co-treated with Dexamethasone co-treated with 1-Methyl-3-isobutylxanthine co-treated with Indomethacin co-treated with bisphenol A] results in increased expression of WDFY3-AS2 mRNA (PMID 28628672)
- [INS protein co-treated with Dexamethasone co-treated with 1-Methyl-3-isobutylxanthine co-treated with Indomethacin co-treated with bisphenol A] results in increased expression of WDR19 mRNA (PMID 28628672)
- [INS protein co-treated with Dexamethasone co-treated with 1-Methyl-3-isobutylxanthine co-treated with Indomethacin co-treated with bisphenol A] results in increased expression of WDR83 mRNA (PMID 28628672)
- [INS protein co-treated with Dexamethasone co-treated with 1-Methyl-3-isobutylxanthine co-treated with Indomethacin co-treated with bisphenol A] results in increased expression of WHAMM mRNA (PMID 28628672)
- [INS protein co-treated with Dexamethasone co-treated with 1-Methyl-3-isobutylxanthine co-treated with Indomethacin co-treated with bisphenol A] results in increased expression of WIPF2 mRNA (PMID 28628672)
- [INS protein co-treated with Dexamethasone co-treated with 1-Methyl-3-isobutylxanthine co-treated with Indomethacin co-treated with bisphenol A] results in increased expression of WNT11 mRNA (PMID 28628672)
- [INS protein co-treated with Dexamethasone co-treated with 1-Methyl-3-isobutylxanthine co-treated with Indomethacin co-treated with bisphenol A] results in increased expression of WWOX mRNA (PMID 28628672)
- [INS protein co-treated with Dexamethasone co-treated with 1-Methyl-3-isobutylxanthine co-treated with Indomethacin co-treated with bisphenol A] results in increased expression of XPA mRNA (PMID 28628672)
- [INS protein co-treated with Dexamethasone co-treated with 1-Methyl-3-isobutylxanthine co-treated with Indomethacin co-treated with bisphenol A] results in increased expression of XRCC1 mRNA (PMID 28628672)
- [INS protein co-treated with Dexamethasone co-treated with 1-Methyl-3-isobutylxanthine co-treated with Indomethacin co-treated with bisphenol A] results in increased expression of YIPF1 mRNA (PMID 28628672)
- [INS protein co-treated with Dexamethasone co-treated with 1-Methyl-3-isobutylxanthine co-treated with Indomethacin co-treated with bisphenol A] results in increased expression of YIPF6 mRNA (PMID 28628672)
- [INS protein co-treated with Dexamethasone co-treated with 1-Methyl-3-isobutylxanthine co-treated with Indomethacin co-treated with bisphenol A] results in increased expression of YPEL3 mRNA (PMID 28628672)
- [INS protein co-treated with Dexamethasone co-treated with 1-Methyl-3-isobutylxanthine co-treated with Indomethacin co-treated with bisphenol A] results in increased expression of YTHDF2 mRNA (PMID 28628672)
- [INS protein co-treated with Dexamethasone co-treated with 1-Methyl-3-isobutylxanthine co-treated with Indomethacin co-treated with bisphenol A] results in increased expression of ZAN mRNA (PMID 28628672)
- [INS protein co-treated with Dexamethasone co-treated with 1-Methyl-3-isobutylxanthine co-treated with Indomethacin co-treated with bisphenol A] results in increased expression of ZBTB9 mRNA (PMID 28628672)
- [INS protein co-treated with Dexamethasone co-treated with 1-Methyl-3-isobutylxanthine co-treated with Indomethacin co-treated with bisphenol A] results in increased expression of ZFAND5 mRNA (PMID 28628672)
- [INS protein co-treated with Dexamethasone co-treated with 1-Methyl-3-isobutylxanthine co-treated with Indomethacin co-treated with bisphenol A] results in increased expression of ZFP62 mRNA (PMID 28628672)
- [INS protein co-treated with Dexamethasone co-treated with 1-Methyl-3-isobutylxanthine co-treated with Indomethacin co-treated with bisphenol A] results in increased expression of ZFTRAF1 mRNA (PMID 28628672)
- [INS protein co-treated with Dexamethasone co-treated with 1-Methyl-3-isobutylxanthine co-treated with Indomethacin co-treated with bisphenol A] results in increased expression of ZFYVE1 mRNA (PMID 28628672)
- [INS protein co-treated with Dexamethasone co-treated with 1-Methyl-3-isobutylxanthine co-treated with Indomethacin co-treated with bisphenol A] results in increased expression of ZHX3 mRNA (PMID 28628672)
- [INS protein co-treated with Dexamethasone co-treated with 1-Methyl-3-isobutylxanthine co-treated with Indomethacin co-treated with bisphenol A] results in increased expression of ZMYND12 mRNA (PMID 28628672)
- [INS protein co-treated with Dexamethasone co-treated with 1-Methyl-3-isobutylxanthine co-treated with Indomethacin co-treated with bisphenol A] results in increased expression of ZNF157 mRNA (PMID 28628672)
- [INS protein co-treated with Dexamethasone co-treated with 1-Methyl-3-isobutylxanthine co-treated with Indomethacin co-treated with bisphenol A] results in increased expression of ZNF17 mRNA (PMID 28628672)
- [INS protein co-treated with Dexamethasone co-treated with 1-Methyl-3-isobutylxanthine co-treated with Indomethacin co-treated with bisphenol A] results in increased expression of ZNF248 mRNA (PMID 28628672)
- [INS protein co-treated with Dexamethasone co-treated with 1-Methyl-3-isobutylxanthine co-treated with Indomethacin co-treated with bisphenol A] results in increased expression of ZNF282 mRNA (PMID 28628672)
- [INS protein co-treated with Dexamethasone co-treated with 1-Methyl-3-isobutylxanthine co-treated with Indomethacin co-treated with bisphenol A] results in increased expression of ZNF287 mRNA (PMID 28628672)
- [INS protein co-treated with Dexamethasone co-treated with 1-Methyl-3-isobutylxanthine co-treated with Indomethacin co-treated with bisphenol A] results in increased expression of ZNF2 mRNA (PMID 28628672)
- [INS protein co-treated with Dexamethasone co-treated with 1-Methyl-3-isobutylxanthine co-treated with Indomethacin co-treated with bisphenol A] results in increased expression of ZNF32 mRNA (PMID 28628672)
- [INS protein co-treated with Dexamethasone co-treated with 1-Methyl-3-isobutylxanthine co-treated with Indomethacin co-treated with bisphenol A] results in increased expression of ZNF33A mRNA (PMID 28628672)
- [INS protein co-treated with Dexamethasone co-treated with 1-Methyl-3-isobutylxanthine co-treated with Indomethacin co-treated with bisphenol A] results in increased expression of ZNF395 mRNA (PMID 28628672)
- [INS protein co-treated with Dexamethasone co-treated with 1-Methyl-3-isobutylxanthine co-treated with Indomethacin co-treated with bisphenol A] results in increased expression of ZNF397 mRNA (PMID 28628672)
- [INS protein co-treated with Dexamethasone co-treated with 1-Methyl-3-isobutylxanthine co-treated with Indomethacin co-treated with bisphenol A] results in increased expression of ZNF436 mRNA (PMID 28628672)
- [INS protein co-treated with Dexamethasone co-treated with 1-Methyl-3-isobutylxanthine co-treated with Indomethacin co-treated with bisphenol A] results in increased expression of ZNF572 mRNA (PMID 28628672)
- [INS protein co-treated with Dexamethasone co-treated with 1-Methyl-3-isobutylxanthine co-treated with Indomethacin co-treated with bisphenol A] results in increased expression of ZNF624 mRNA (PMID 28628672)
- [INS protein co-treated with Dexamethasone co-treated with 1-Methyl-3-isobutylxanthine co-treated with Indomethacin co-treated with bisphenol A] results in increased expression of ZNF689 mRNA (PMID 28628672)
- [INS protein co-treated with Dexamethasone co-treated with 1-Methyl-3-isobutylxanthine co-treated with Indomethacin co-treated with bisphenol A] results in increased expression of ZNF70 mRNA (PMID 28628672)
- [INS protein co-treated with Dexamethasone co-treated with 1-Methyl-3-isobutylxanthine co-treated with Indomethacin co-treated with bisphenol A] results in increased expression of ZNF713 mRNA (PMID 28628672)
- [INS protein co-treated with Dexamethasone co-treated with 1-Methyl-3-isobutylxanthine co-treated with Indomethacin co-treated with bisphenol A] results in increased expression of ZNF721 mRNA (PMID 28628672)
- [INS protein co-treated with Dexamethasone co-treated with 1-Methyl-3-isobutylxanthine co-treated with Indomethacin co-treated with bisphenol A] results in increased expression of ZNF821 mRNA (PMID 28628672)
- [INS protein co-treated with Dexamethasone co-treated with 1-Methyl-3-isobutylxanthine co-treated with Indomethacin co-treated with bisphenol A] results in increased expression of ZNF823 mRNA (PMID 28628672)
- [INS protein co-treated with Dexamethasone co-treated with 1-Methyl-3-isobutylxanthine co-treated with Indomethacin co-treated with bisphenol A] results in increased expression of ZNRF3 mRNA (PMID 28628672)
- [INS protein co-treated with Dexamethasone co-treated with 1-Methyl-3-isobutylxanthine co-treated with Indomethacin co-treated with bisphenol A] results in increased expression of ZRSR2P1 mRNA (PMID 28628672)
- [INS protein co-treated with Dexamethasone co-treated with 1-Methyl-3-isobutylxanthine co-treated with Indomethacin co-treated with bisphenol A] results in increased expression of ZSCAN21 mRNA (PMID 28628672)
- [INS protein co-treated with Dexamethasone co-treated with 1-Methyl-3-isobutylxanthine co-treated with Indomethacin co-treated with bisphenol A] results in increased expression of ZSCAN9 mRNA (PMID 28628672)
- [INS protein co-treated with Dexamethasone co-treated with 1-Methyl-3-isobutylxanthine co-treated with Indomethacin co-treated with bisphenol A] results in increased expression of ZSWIM3 mRNA (PMID 28628672)
- [INS protein co-treated with Dexamethasone co-treated with 1-Methyl-3-isobutylxanthine co-treated with Indomethacin co-treated with bisphenol F] affects the expression of NDFIP1 mRNA (PMID 28628672)
- [INS protein co-treated with Dexamethasone co-treated with 1-Methyl-3-isobutylxanthine co-treated with Indomethacin co-treated with bisphenol F] affects the expression of NMB mRNA (PMID 28628672)
- [INS protein co-treated with Dexamethasone co-treated with 1-Methyl-3-isobutylxanthine co-treated with Indomethacin co-treated with bisphenol F] affects the expression of PDGFD mRNA (PMID 28628672)
- [INS protein co-treated with Dexamethasone co-treated with 1-Methyl-3-isobutylxanthine co-treated with Indomethacin co-treated with bisphenol F] affects the expression of SEM1 mRNA (PMID 28628672)
- [INS protein co-treated with Dexamethasone co-treated with 1-Methyl-3-isobutylxanthine co-treated with Indomethacin co-treated with bisphenol F] affects the expression of UBA1 mRNA (PMID 28628672)
- [INS protein co-treated with Dexamethasone co-treated with 1-Methyl-3-isobutylxanthine co-treated with Indomethacin co-treated with bisphenol F] results in decreased expression of INVS mRNA (PMID 28628672)
- [INS protein co-treated with Dexamethasone co-treated with 1-Methyl-3-isobutylxanthine co-treated with Indomethacin co-treated with bisphenol F] results in decreased expression of ISG15 mRNA (PMID 28628672)
- [INS protein co-treated with Dexamethasone co-treated with 1-Methyl-3-isobutylxanthine co-treated with Indomethacin co-treated with bisphenol F] results in decreased expression of IST1 mRNA (PMID 28628672)
- [INS protein co-treated with Dexamethasone co-treated with 1-Methyl-3-isobutylxanthine co-treated with Indomethacin co-treated with bisphenol F] results in decreased expression of ITGB5 mRNA (PMID 28628672)
- [INS protein co-treated with Dexamethasone co-treated with 1-Methyl-3-isobutylxanthine co-treated with Indomethacin co-treated with bisphenol F] results in decreased expression of ITPR3 mRNA (PMID 28628672)
- [INS protein co-treated with Dexamethasone co-treated with 1-Methyl-3-isobutylxanthine co-treated with Indomethacin co-treated with bisphenol F] results in decreased expression of ITPRIP mRNA (PMID 28628672)
- [INS protein co-treated with Dexamethasone co-treated with 1-Methyl-3-isobutylxanthine co-treated with Indomethacin co-treated with bisphenol F] results in decreased expression of IWS1 mRNA (PMID 28628672)
- [INS protein co-treated with Dexamethasone co-treated with 1-Methyl-3-isobutylxanthine co-treated with Indomethacin co-treated with bisphenol F] results in decreased expression of JAM3 mRNA (PMID 28628672)
- [INS protein co-treated with Dexamethasone co-treated with 1-Methyl-3-isobutylxanthine co-treated with Indomethacin co-treated with bisphenol F] results in decreased expression of JUP mRNA (PMID 28628672)
- [INS protein co-treated with Dexamethasone co-treated with 1-Methyl-3-isobutylxanthine co-treated with Indomethacin co-treated with bisphenol F] results in decreased expression of KANSL2 mRNA (PMID 28628672)
- [INS protein co-treated with Dexamethasone co-treated with 1-Methyl-3-isobutylxanthine co-treated with Indomethacin co-treated with bisphenol F] results in decreased expression of KANSL3 mRNA (PMID 28628672)
- [INS protein co-treated with Dexamethasone co-treated with 1-Methyl-3-isobutylxanthine co-treated with Indomethacin co-treated with bisphenol F] results in decreased expression of KAT2A mRNA (PMID 28628672)
- [INS protein co-treated with Dexamethasone co-treated with 1-Methyl-3-isobutylxanthine co-treated with Indomethacin co-treated with bisphenol F] results in decreased expression of KBTBD11 mRNA (PMID 28628672)
- [INS protein co-treated with Dexamethasone co-treated with 1-Methyl-3-isobutylxanthine co-treated with Indomethacin co-treated with bisphenol F] results in decreased expression of KIAA0232 mRNA (PMID 28628672)
- [INS protein co-treated with Dexamethasone co-treated with 1-Methyl-3-isobutylxanthine co-treated with Indomethacin co-treated with bisphenol F] results in decreased expression of KIAA1549L mRNA (PMID 28628672)
- [INS protein co-treated with Dexamethasone co-treated with 1-Methyl-3-isobutylxanthine co-treated with Indomethacin co-treated with bisphenol F] results in decreased expression of KLHL22 mRNA (PMID 28628672)
- [INS protein co-treated with Dexamethasone co-treated with 1-Methyl-3-isobutylxanthine co-treated with Indomethacin co-treated with bisphenol F] results in decreased expression of KRT31 mRNA (PMID 28628672)
- [INS protein co-treated with Dexamethasone co-treated with 1-Methyl-3-isobutylxanthine co-treated with Indomethacin co-treated with bisphenol F] results in decreased expression of KRT34 mRNA (PMID 28628672)
- [INS protein co-treated with Dexamethasone co-treated with 1-Methyl-3-isobutylxanthine co-treated with Indomethacin co-treated with bisphenol F] results in decreased expression of L3MBTL1 mRNA (PMID 28628672)
- [INS protein co-treated with Dexamethasone co-treated with 1-Methyl-3-isobutylxanthine co-treated with Indomethacin co-treated with bisphenol F] results in decreased expression of L3MBTL2 mRNA (PMID 28628672)
- [INS protein co-treated with Dexamethasone co-treated with 1-Methyl-3-isobutylxanthine co-treated with Indomethacin co-treated with bisphenol F] results in decreased expression of LAMA1 mRNA (PMID 28628672)
- [INS protein co-treated with Dexamethasone co-treated with 1-Methyl-3-isobutylxanthine co-treated with Indomethacin co-treated with bisphenol F] results in decreased expression of LAMA5 mRNA (PMID 28628672)
- [INS protein co-treated with Dexamethasone co-treated with 1-Methyl-3-isobutylxanthine co-treated with Indomethacin co-treated with bisphenol F] results in decreased expression of LARP1 mRNA (PMID 28628672)
- [INS protein co-treated with Dexamethasone co-treated with 1-Methyl-3-isobutylxanthine co-treated with Indomethacin co-treated with bisphenol F] results in decreased expression of LASP1 mRNA (PMID 28628672)
- [INS protein co-treated with Dexamethasone co-treated with 1-Methyl-3-isobutylxanthine co-treated with Indomethacin co-treated with bisphenol F] results in decreased expression of LAT mRNA (PMID 28628672)
- [INS protein co-treated with Dexamethasone co-treated with 1-Methyl-3-isobutylxanthine co-treated with Indomethacin co-treated with bisphenol F] results in decreased expression of LDLRAP1 mRNA (PMID 28628672)
- [INS protein co-treated with Dexamethasone co-treated with 1-Methyl-3-isobutylxanthine co-treated with Indomethacin co-treated with bisphenol F] results in decreased expression of LGMN mRNA (PMID 28628672)
- [INS protein co-treated with Dexamethasone co-treated with 1-Methyl-3-isobutylxanthine co-treated with Indomethacin co-treated with bisphenol F] results in decreased expression of LIAS mRNA (PMID 28628672)
- [INS protein co-treated with Dexamethasone co-treated with 1-Methyl-3-isobutylxanthine co-treated with Indomethacin co-treated with bisphenol F] results in decreased expression of LIG3 mRNA (PMID 28628672)
- [INS protein co-treated with Dexamethasone co-treated with 1-Methyl-3-isobutylxanthine co-treated with Indomethacin co-treated with bisphenol F] results in decreased expression of LINC00312 mRNA (PMID 28628672)
- [INS protein co-treated with Dexamethasone co-treated with 1-Methyl-3-isobutylxanthine co-treated with Indomethacin co-treated with bisphenol F] results in decreased expression of LINC01000 mRNA (PMID 28628672)
- [INS protein co-treated with Dexamethasone co-treated with 1-Methyl-3-isobutylxanthine co-treated with Indomethacin co-treated with bisphenol F] results in decreased expression of LMAN2 mRNA (PMID 28628672)
- [INS protein co-treated with Dexamethasone co-treated with 1-Methyl-3-isobutylxanthine co-treated with Indomethacin co-treated with bisphenol F] results in decreased expression of LMBR1L mRNA (PMID 28628672)
- [INS protein co-treated with Dexamethasone co-treated with 1-Methyl-3-isobutylxanthine co-treated with Indomethacin co-treated with bisphenol F] results in decreased expression of LOXL4 mRNA (PMID 28628672)
- [INS protein co-treated with Dexamethasone co-treated with 1-Methyl-3-isobutylxanthine co-treated with Indomethacin co-treated with bisphenol F] results in decreased expression of LPXN mRNA (PMID 28628672)
- [INS protein co-treated with Dexamethasone co-treated with 1-Methyl-3-isobutylxanthine co-treated with Indomethacin co-treated with bisphenol F] results in decreased expression of LRIG1 mRNA (PMID 28628672)
- [INS protein co-treated with Dexamethasone co-treated with 1-Methyl-3-isobutylxanthine co-treated with Indomethacin co-treated with bisphenol F] results in decreased expression of LRP1 mRNA (PMID 28628672)
- [INS protein co-treated with Dexamethasone co-treated with 1-Methyl-3-isobutylxanthine co-treated with Indomethacin co-treated with bisphenol F] results in decreased expression of LRPAP1 mRNA (PMID 28628672)
- [INS protein co-treated with Dexamethasone co-treated with 1-Methyl-3-isobutylxanthine co-treated with Indomethacin co-treated with bisphenol F] results in decreased expression of LRPPRC mRNA (PMID 28628672)
- [INS protein co-treated with Dexamethasone co-treated with 1-Methyl-3-isobutylxanthine co-treated with Indomethacin co-treated with bisphenol F] results in decreased expression of LRRC37A2 mRNA (PMID 28628672)
- [INS protein co-treated with Dexamethasone co-treated with 1-Methyl-3-isobutylxanthine co-treated with Indomethacin co-treated with bisphenol F] results in decreased expression of LRRC59 mRNA (PMID 28628672)
- [INS protein co-treated with Dexamethasone co-treated with 1-Methyl-3-isobutylxanthine co-treated with Indomethacin co-treated with bisphenol F] results in decreased expression of LTBP1 mRNA (PMID 28628672)
- [INS protein co-treated with Dexamethasone co-treated with 1-Methyl-3-isobutylxanthine co-treated with Indomethacin co-treated with bisphenol F] results in decreased expression of LUC7L mRNA (PMID 28628672)
- [INS protein co-treated with Dexamethasone co-treated with 1-Methyl-3-isobutylxanthine co-treated with Indomethacin co-treated with bisphenol F] results in decreased expression of LY6K mRNA (PMID 28628672)
- [INS protein co-treated with Dexamethasone co-treated with 1-Methyl-3-isobutylxanthine co-treated with Indomethacin co-treated with bisphenol F] results in decreased expression of MADD mRNA (PMID 28628672)
- [INS protein co-treated with Dexamethasone co-treated with 1-Methyl-3-isobutylxanthine co-treated with Indomethacin co-treated with bisphenol F] results in decreased expression of MAGED2 mRNA (PMID 28628672)
- [INS protein co-treated with Dexamethasone co-treated with 1-Methyl-3-isobutylxanthine co-treated with Indomethacin co-treated with bisphenol F] results in decreased expression of MAN1B1 mRNA (PMID 28628672)
- [INS protein co-treated with Dexamethasone co-treated with 1-Methyl-3-isobutylxanthine co-treated with Indomethacin co-treated with bisphenol F] results in decreased expression of MAP3K12 mRNA (PMID 28628672)
- [INS protein co-treated with Dexamethasone co-treated with 1-Methyl-3-isobutylxanthine co-treated with Indomethacin co-treated with bisphenol F] results in decreased expression of MAP3K14 mRNA (PMID 28628672)
- [INS protein co-treated with Dexamethasone co-treated with 1-Methyl-3-isobutylxanthine co-treated with Indomethacin co-treated with bisphenol F] results in decreased expression of MAP3K6 mRNA (PMID 28628672)
- [INS protein co-treated with Dexamethasone co-treated with 1-Methyl-3-isobutylxanthine co-treated with Indomethacin co-treated with bisphenol F] results in decreased expression of MAP4 mRNA (PMID 28628672)
- [INS protein co-treated with Dexamethasone co-treated with 1-Methyl-3-isobutylxanthine co-treated with Indomethacin co-treated with bisphenol F] results in decreased expression of MARCHF5 mRNA (PMID 28628672)
- [INS protein co-treated with Dexamethasone co-treated with 1-Methyl-3-isobutylxanthine co-treated with Indomethacin co-treated with bisphenol F] results in decreased expression of MCFD2 mRNA (PMID 28628672)
- [INS protein co-treated with Dexamethasone co-treated with 1-Methyl-3-isobutylxanthine co-treated with Indomethacin co-treated with bisphenol F] results in decreased expression of MCM2 mRNA (PMID 28628672)
- [INS protein co-treated with Dexamethasone co-treated with 1-Methyl-3-isobutylxanthine co-treated with Indomethacin co-treated with bisphenol F] results in decreased expression of MCOLN1 mRNA (PMID 28628672)
- [INS protein co-treated with Dexamethasone co-treated with 1-Methyl-3-isobutylxanthine co-treated with Indomethacin co-treated with bisphenol F] results in decreased expression of MDN1 mRNA (PMID 28628672)
- [INS protein co-treated with Dexamethasone co-treated with 1-Methyl-3-isobutylxanthine co-treated with Indomethacin co-treated with bisphenol F] results in decreased expression of MEAF6 mRNA (PMID 28628672)
- [INS protein co-treated with Dexamethasone co-treated with 1-Methyl-3-isobutylxanthine co-treated with Indomethacin co-treated with bisphenol F] results in decreased expression of MED12 mRNA (PMID 28628672)
- [INS protein co-treated with Dexamethasone co-treated with 1-Methyl-3-isobutylxanthine co-treated with Indomethacin co-treated with bisphenol F] results in decreased expression of METRNL mRNA (PMID 28628672)
- [INS protein co-treated with Dexamethasone co-treated with 1-Methyl-3-isobutylxanthine co-treated with Indomethacin co-treated with bisphenol F] results in decreased expression of METTL23 mRNA (PMID 28628672)
- [INS protein co-treated with Dexamethasone co-treated with 1-Methyl-3-isobutylxanthine co-treated with Indomethacin co-treated with bisphenol F] results in decreased expression of MGRN1 mRNA (PMID 28628672)
- [INS protein co-treated with Dexamethasone co-treated with 1-Methyl-3-isobutylxanthine co-treated with Indomethacin co-treated with bisphenol F] results in decreased expression of MICAL1 mRNA (PMID 28628672)
- [INS protein co-treated with Dexamethasone co-treated with 1-Methyl-3-isobutylxanthine co-treated with Indomethacin co-treated with bisphenol F] results in decreased expression of MICALL2 mRNA (PMID 28628672)
- [INS protein co-treated with Dexamethasone co-treated with 1-Methyl-3-isobutylxanthine co-treated with Indomethacin co-treated with bisphenol F] results in decreased expression of MIPEP mRNA (PMID 28628672)
- [INS protein co-treated with Dexamethasone co-treated with 1-Methyl-3-isobutylxanthine co-treated with Indomethacin co-treated with bisphenol F] results in decreased expression of MLKL mRNA (PMID 28628672)
- [INS protein co-treated with Dexamethasone co-treated with 1-Methyl-3-isobutylxanthine co-treated with Indomethacin co-treated with bisphenol F] results in decreased expression of MLXIP mRNA (PMID 28628672)
- [INS protein co-treated with Dexamethasone co-treated with 1-Methyl-3-isobutylxanthine co-treated with Indomethacin co-treated with bisphenol F] results in decreased expression of MMP19 mRNA (PMID 28628672)
- [INS protein co-treated with Dexamethasone co-treated with 1-Methyl-3-isobutylxanthine co-treated with Indomethacin co-treated with bisphenol F] results in decreased expression of MORC2-AS1 mRNA (PMID 28628672)
- [INS protein co-treated with Dexamethasone co-treated with 1-Methyl-3-isobutylxanthine co-treated with Indomethacin co-treated with bisphenol F] results in decreased expression of MORC2 mRNA (PMID 28628672)
- [INS protein co-treated with Dexamethasone co-treated with 1-Methyl-3-isobutylxanthine co-treated with Indomethacin co-treated with bisphenol F] results in decreased expression of MOSMO mRNA (PMID 28628672)
- [INS protein co-treated with Dexamethasone co-treated with 1-Methyl-3-isobutylxanthine co-treated with Indomethacin co-treated with bisphenol F] results in decreased expression of MPDZ mRNA (PMID 28628672)
- [INS protein co-treated with Dexamethasone co-treated with 1-Methyl-3-isobutylxanthine co-treated with Indomethacin co-treated with bisphenol F] results in decreased expression of MRFAP1 mRNA (PMID 28628672)
- [INS protein co-treated with Dexamethasone co-treated with 1-Methyl-3-isobutylxanthine co-treated with Indomethacin co-treated with bisphenol F] results in decreased expression of MRPL52 mRNA (PMID 28628672)
- [INS protein co-treated with Dexamethasone co-treated with 1-Methyl-3-isobutylxanthine co-treated with Indomethacin co-treated with bisphenol F] results in decreased expression of MRPS5 mRNA (PMID 28628672)
- [INS protein co-treated with Dexamethasone co-treated with 1-Methyl-3-isobutylxanthine co-treated with Indomethacin co-treated with bisphenol F] results in decreased expression of MXRA7 mRNA (PMID 28628672)
- [INS protein co-treated with Dexamethasone co-treated with 1-Methyl-3-isobutylxanthine co-treated with Indomethacin co-treated with bisphenol F] results in decreased expression of MYBL2 mRNA (PMID 28628672)
- [INS protein co-treated with Dexamethasone co-treated with 1-Methyl-3-isobutylxanthine co-treated with Indomethacin co-treated with bisphenol F] results in decreased expression of MYO1C mRNA (PMID 28628672)
- [INS protein co-treated with Dexamethasone co-treated with 1-Methyl-3-isobutylxanthine co-treated with Indomethacin co-treated with bisphenol F] results in decreased expression of MYO5A mRNA (PMID 28628672)
- [INS protein co-treated with Dexamethasone co-treated with 1-Methyl-3-isobutylxanthine co-treated with Indomethacin co-treated with bisphenol F] results in decreased expression of MYOF mRNA (PMID 28628672)
- [INS protein co-treated with Dexamethasone co-treated with 1-Methyl-3-isobutylxanthine co-treated with Indomethacin co-treated with bisphenol F] results in decreased expression of MYPN mRNA (PMID 28628672)
- [INS protein co-treated with Dexamethasone co-treated with 1-Methyl-3-isobutylxanthine co-treated with Indomethacin co-treated with bisphenol F] results in decreased expression of NAA40 mRNA (PMID 28628672)
- [INS protein co-treated with Dexamethasone co-treated with 1-Methyl-3-isobutylxanthine co-treated with Indomethacin co-treated with bisphenol F] results in decreased expression of NAT9 mRNA (PMID 28628672)
